# The NAADP-binding Protein (JPT2) Family (TC 8.A.242)

Transporter Classification Database family. Class 8: Accessory Factors Involved in Transport; subclass 8.A: Auxiliary transport proteins.

The NAADP-binding Protein (JPT2) Family The nicotinic acid-adenine dinucleotide phosphate (NAADP) binding protein JPT2, is, together with another small cytoplasmic protein of the same size, LSM12 (see TC Family 8.A.243), required for NAADP-evoked intracellular calcium release (Gunaratne et al. 2021). These proteins confer NAADP-sensitivity to the two pore channel (TPC) complexes (Gunaratne et al. 2021) and enable NAADP to activate Ca2+ release from the endoplasmic reticulum through ryanodine receptors (Roggenkamp et al. 2021). They are also involved in the endolysosomal trafficking of human coronavirus SARS-CoV-2. NAADP evokes Ca2+ release from endosomes and lysosomes by activating two-pore channels (TPCs) in these organelles. Rather than directly binding to TPCs, NAADP associates with the JPT2 and LSM12 proteins that indirectly confer NAADP sensitivity to the TPC complex. Gunaratne et al. 2023 investigated whether and how the NAADP-binding proteins, Jupiter microtubule-associated homolog 2 (JPT2) and like-Sm protein 12 (LSM12) contributed to NAADP-TPC-Ca2+ signaling in human cells. Biochemical and functional analyses revealed that recombinant JPT2 and LSM12 both bound to NAADP with high affinity and that endogenous JPT2 and LSM12 independently associated with TPC1 and TPC2. On the basis of knockout and rescue analyses, both NAADP-binding proteins were required to support NAADP-evoked Ca2+ signaling and contributed to endolysosomal trafficking of pseudotyped coronavirus particles. These results revealed that the NAADP-binding proteins JPT2 and LSM12 convergently regulate NAADP-evoked Ca2+ release and function through TPCs (Gunaratne et al. 2023).